EC 2.4.1.242: NDP-glucose-starch glucosyltransferase (BRENDA) (part 3 of 3)
Reaction: NDP-glucose + [(1->4)-alpha-D-glucosyl]n = NDP + [(1->4)-alpha-D-glucosyl]n+1

Protein in Aegilops tauschii: accession KU20-9, several genes in the polyploid genome, overview [Fujita 1996]; studied in [Caballero 2008]
Function in Aegilops tauschii: physiological function (key enzyme responsible for the amylose synthesis in kernel starch granules and in non-storage tissue) [Caballero 2008]
Source tissue in Aegilops tauschii: seed [Caballero 2008]
Subunits in Aegilops tauschii: x * 59200, SDS-PAGE [Fujita 1996]
Molecular weight in Aegilops tauschii: 59200 Da (x * 59200, SDS-PAGE) [Fujita 1996]
Cloning in Aegilops tauschii: DNA and amino acid sequence determination and analysis, gene structure, genetic organization in the polyploid genome, phylogenetic analysis [Fujita 1996]
Purification in Aegilops tauschii: partially from starch granules of mature seeds, solubilization and SDS-PAGE [Fujita 1996]
Names used in Aegilops tauschii: granule-bound starch synthase [Fujita 1996, Caballero 2008]; Waxy protein [Fujita 1996, Caballero 2008]; GBSS [Caballero 2008]

Protein in Triticum turgidum: cv. Stewart, several genes in the polyploid genome, overview [Fujita 1996]; studied in [Caballero 2008]
Function in Triticum turgidum: physiological function (key enzyme responsible for the amylose synthesis in kernel starch granules and in non-storage tissue) [Caballero 2008]
Source tissue in Triticum turgidum: seed [Caballero 2008]
Subunits in Triticum turgidum: x * 60000, about, SDS-PAGE [Fujita 1996]
Molecular weight in Triticum turgidum: 60000 Da (x * 60000, about, SDS-PAGE) [Fujita 1996]
Cloning in Triticum turgidum: DNA and amino acid sequence determination and analysis, gene structure, genetic organization in the polyploid genome, phylogenetic analysis [Fujita 1996]
Purification in Triticum turgidum: partially from starch granules of mature seeds, solubilization and SDS-PAGE [Fujita 1996]
Names used in Triticum turgidum: granule-bound starch synthase [Fujita 1996, Caballero 2008]; Waxy protein [Fujita 1996, Caballero 2008]; GBSS [Caballero 2008]

Protein in Guillardia theta: studied in [Deschamps 2006]
Natural substrates and products in Guillardia theta: UDP-glucose + (1,4-alpha-D-glucosyl)n -> UDP + (1,4-alpha-D-glucosyl)n+1 (the granule-bound starch synthase from Guillardia theta is demonstrated to be responsible for the synthesis of long glucan chains. Guillardia theta utilizes a UDP-glucose-based pathway to synthesize starch) [Deschamps 2006]
Substrates and products in Guillardia theta: ADP-glucose + (1,4-alpha-D-glucosyl)n -> ADP + (1,4-alpha-D-glucosyl)n+1 (the enzyme shows similar affinities for ADP and UDP-glucose, while the Vmax measured with UDP-glucose is twofold higher) [Deschamps 2006]; UDP-glucose + (1,4-alpha-D-glucosyl)n -> UDP + (1,4-alpha-D-glucosyl)n+1 (the enzyme shows similar affinities for ADP and UDP-glucose, while the Vmax measured with UDP-glucose is twofold higher) [Deschamps 2006]
KM in Guillardia theta: 2.7 mM for ADP-glucose (55°C, pH 6.5) [Deschamps 2006]; 3.8 mM for UDP-glucose (55°C, pH 6.5) [Deschamps 2006]
pH optimum in Guillardia theta: 6.5 [Deschamps 2006]
Temperature optimum in Guillardia theta: 55 °C [Deschamps 2006]
Names used in Guillardia theta: GBSS1 [Deschamps 2006]; granule-bound starch synthase 1 [Deschamps 2006]

Protein in Sorghum bicolor: WAXY (Q43134) (lines B 9307, B Tx630, B TxARG1, B Wheatland, R Tx2907, and R Tx430) [Sattler 2009]
Function in Sorghum bicolor: malfunction (loss of GBSS activity results in starch granules containing mostly amylopectin and little or no amylose (phenotype waxy)) [Sattler 2009]; physiological function (responsible for amylose synthesis in starch granules) [Sattler 2009]
Localisation in Sorghum bicolor: granule (starch granule) [Sattler 2009]
Source tissue in Sorghum bicolor: endosperm [Sattler 2009]
Variants in Sorghum bicolor: Q268H (the mutation results in the phenotype described as waxy) [Sattler 2009]
Names used in Sorghum bicolor: GBSS [Sattler 2009]; granule-bound starch synthase [Sattler 2009]; Waxy protein [Sattler 2009]

Protein in x Triticosecale: studied in [Li 2010]
Function in x Triticosecale: metabolism relationships among amylose and amylopectin accumulation and enzyme activities related to starch synthesis, involving GBSS, overview [Li 2010]
Source tissue in x Triticosecale: endosperm [Li 2010]; spatio-temporal pattern of starch deposition [Li 2010]; seed enzyme activities of ADP-glucose pyrophosphorylase, souble starch synthases, granule-bound starch synthase, and starch-branching enzyme show single-peak curves in both Blue Alta and AC Ultima varieties with the highest peak occurring during the middle to late grain filling period [Li 2010]
Names used in x Triticosecale: GBSS [Li 2010]; granule-bound starch synthase [Li 2010]
Organism in x Triticosecale: developed from an interspecific cross between wheat, Triticum spp., and rye, Secale cereale, var. Blue Alta and AC Ultima [Li 2010]

Protein in Citrus sinensis: H6VVJ0, H6VVJ1 (H6VVJ0: GBSSII-1; gene GBSSII-1; H6VVJ1: GBSSII-2; gene GBSSII-2) [Cheng 2012]
Function in Citrus sinensis: evolution (diversification of GBSS genes in plants, overview) [Cheng 2012]; physiological function (expression of GBSS genes is likely related to starch accumulation in fruit) [Cheng 2012]
Source tissue in Citrus sinensis: fruit [Cheng 2012]
Cloning in Citrus sinensis: gene GBSSII-1, DNA and amino acid sequence determination and analysis, phylogenetic analysis [Cheng 2012]; gene GBSSII-2, DNA and amino acid sequence determination and analysis, phylogenetic analysis [Cheng 2012]
Names used in Citrus sinensis: GBSS [Cheng 2012]; granule-bound starch synthase [Cheng 2012]

Protein in Prunus persica: H6VVJ2, PRUPE_2G197400 (H6VVJ3) (H6VVJ2: GBSSII-1; gene GBSSII-1; PRUPE_2G197400 (H6VVJ3): GBSSII-2; gene GBSSII-2) [Cheng 2012]
Function in Prunus persica: evolution (diversification of GBSS genes in plants, overview) [Cheng 2012]; physiological function (expression of GBSS genes is likely related to starch accumulation in fruit) [Cheng 2012]
Source tissue in Prunus persica: fruit [Cheng 2012]
Cloning in Prunus persica: gene GBSSII-1, DNA and amino acid sequence determination and analysis, phylogenetic analysis [Cheng 2012]; gene GBSSII-2, DNA and amino acid sequence determination and analysis, phylogenetic analysis [Cheng 2012]
Names used in Prunus persica: GBSS [Cheng 2012]; granule-bound starch synthase [Cheng 2012]

Protein in Oryza sativa Japonica Group: B7EHV0 [Shim 2022, Nakano 2023]
Function in Oryza sativa Japonica Group: physiological function (near isogenic rice lines (NILs) lacking GBSSI contain essentially no amylose. The seeds of these NILs display a white opaque phenotype upon desiccation. Rice cakes of the strains stored at low temperature harden within 6 h, while rics cakes made from mutants lacking both GBSSI and starch synthase IIa maintain softness and elasticity for up to 6 days) [Nakano 2023]
Localisation in Oryza sativa Japonica Group: amyloplast [Shim 2022]; chloroplast [Shim 2022]
Application in Oryza sativa Japonica Group: food industry (variation in SBE3 and GBSS1 alleles affects the starch viscosity properties. Significant interaction is found between the SBE3 and GBSS1 gene, and the cultivar alleles of SBE3 and GBSS1 synergistically increase the apparent amylose content in the Hwayeong genetic background. The different alleles and allele combinations of GBSS1 and SBE3 change the expression level of GBSS1 and SBE3 but also other starch-related genes) [Shim 2022]; food industry (near isogenic rice lines (NILs) lacking GBSSI contain essentially no amylose. The seeds of these NILs display a white opaque phenotype upon desiccation. Rice cakes of the strains stored at low temperature harden within 6 h, while rics cakes made from mutants lacking both GBSSI and starch synthase IIa maintain softness and elasticity for up to 6 days) [Nakano 2023]
Names used in Oryza sativa Japonica Group: GBSSI [Shim 2022, Nakano 2023]; Waxy [Shim 2022, Nakano 2023]

Protein in Zea mays: WAXY (P04713) [Grimaud 2008]
Localisation in Zea mays: granule [Grimaud 2008]
Source tissue in Zea mays: endosperm [Grimaud 2008]
Molecular weight in Zea mays: 55000 Da (SDS-PAGE) [Grimaud 2008]; 58000 Da (calculated from sequence of cDNA) [Grimaud 2008]
Names used in Zea mays: GBSSI [Grimaud 2008]; granule-bound starch synthase I [Grimaud 2008]

Protein in Vigna radiata: cultivar KPS1 [Ko 2009]
Localisation in Vigna radiata: granule [Ko 2009]
Source tissue in Vigna radiata: cotyledon [Ko 2009]
Molecular weight in Vigna radiata: 58000 Da (MALDI-TOF mass spectrometry) [Ko 2009]
Names used in Vigna radiata: GBSSI [Ko 2009]; granule-bound starch synthase I [Ko 2009]

Protein in Aegilops crassa / Aegilops ventricosa / Triticum dicoccum / Triticum spelta / Triticum turgidum subsp. durum: studied in [Caballero 2008]
Function in Aegilops crassa / Aegilops ventricosa / Triticum dicoccum / Triticum spelta / Triticum turgidum subsp. durum: physiological function (key enzyme responsible for the amylose synthesis in kernel starch granules and in non-storage tissue) [Caballero 2008]
Source tissue in Aegilops crassa / Aegilops ventricosa / Triticum dicoccum / Triticum spelta / Triticum turgidum subsp. durum: seed [Caballero 2008]
Names used in Aegilops crassa / Aegilops ventricosa / Triticum dicoccum / Triticum spelta / Triticum turgidum subsp. durum: GBSS [Caballero 2008]; granule-bound starch synthase [Caballero 2008]; Waxy protein [Caballero 2008]

Protein in Cecropia peltata: studied in [Bischof 2013]
Function in Cecropia peltata: metabolism (tropical tree Cecropia peltata is a rare example of an organism able to make either polymer type, glycogen and starch. Glycogen accumulates to very high levels in specialized myrmecophytic structures (Müllerian bodies), whereas starch accumulates in leaves. Compared with polymers comprising leaf starch, glycogen is more highly branched and has shorter branches, factors that prevent crystallization and explain its solubility) [Bischof 2013]
Source tissue in Cecropia peltata: leaf [Bischof 2013]; Muellerian body (on trichilia at the base of the petioles) [Bischof 2013]; petiole [Bischof 2013]; trichilium [Bischof 2013]

Protein in Chenopodium quinoa: gene GBSSI [Brown 2015]
Substrates and products in Chenopodium quinoa: the KTGGL motif is reported to be the ADP-glucose binding site [Brown 2015]
Function in Chenopodium quinoa: evolution (genotyping and phylogenetic analysis, starch phenotyping) [Brown 2015]; malfunction (phenotyping of a GBSSIa or GBSSIb null mutant) [Brown 2015]
Cloning in Chenopodium quinoa: gene GBSS-I, sequencing and characterization of the GBSSI alleles GBSSIa or GBSSIb, tetraploid accession, genotyping and expression analysis, phylogenetic analysis [Brown 2015]
Names used in Chenopodium quinoa: granule-bound starch synthase I [Brown 2015]

Protein in Solanum tuberosum: WAXY (Q00775) [Muth 2008]
Natural substrates and products in Solanum tuberosum: ADP-glucose + (1,4-alpha-glucosyl)n -> ADP + (1,4-alpha-glucosyl)n+1 [Muth 2008]
Molecular weight in Solanum tuberosum: 60000 Da (about 60000 Da, SDS-PAGE) [Muth 2008]
Names used in Solanum tuberosum: GBSSI [Muth 2008]; granule-bound starch synthase I gene [Muth 2008]

Protein in Chenopodium: gene GBSSI [Brown 2015]
Function in Chenopodium: evolution (genotyping and phylogenetic analysis, starch phenotyping) [Brown 2015]
Cloning in Chenopodium: gene GBSS-I, sequencing and characterization of the GBSSI gene in 18 accessions of Chenopodium, including Andean quinoa and the related Mesoamerican chenopod grain species, Chenopodium berlandieri subsp. nuttalliae Saff. Two distinct homeologues GBSSIa and GBSSIb are identified in the tetraploid accessions, and 19 different alleles are identified, including three null mutants, one in an accession of quinoa and two in a waxy landrace of Chenopodium berlandieri subsp. nuttalliae, genotyping and expression analysis, phylogenetic analysis [Brown 2015]
Names used in Chenopodium: granule-bound starch synthase I [Brown 2015]

Protein in Oryza sativa Zh11: studied in [Liu 2013]
Substrates and products in Oryza sativa Zh11: ADP-glucose + (1,4-alpha-D-glucosyl)n -> ADP + (1,4-alpha-D-glucosyl)n+1 [Liu 2013]

Protein in Oryza sativa indica: waxy in the wx locus [Butardo 2012]

Protein in Oryza sativa Japonica: wild-type strain Nippobare and Ilpumbyeogene, and mutant lines Goami2 and ami-BEIIb, a transgenic line with down-regulated SBEIIb, waxy in the wx locus [Butardo 2012]

Protein in Arabidopsis thaliana Col-0: GBSS1 (Q9MAQ0) [Suzuki 2015]

References:
[Fujita 1996] Fujita, N.; Wadano, A.; Kozaki, S.; Takaoka, K.; Okabe, S.; Taira, T. Comparison of the primary structure of waxy proteins (granule-bound starch synthase) between polyploid wheats and related diploid species (1996), Biochem. Genet., 34, 403-413.
[Deschamps 2006] Deschamps, P.; Haferkamp, I.; Dauvillee, D.; Haebel, S.; Steup, M.; Buleon, A.; Putaux, J.L.; Colleoni, C.; dHulst, C.; Plancke, C.; Gould, S.; Maier, U.; Neuhaus, H.E.; Ball, S. Nature of the periplastidial pathway of starch synthesis in the cryptophyte Guillardia theta (2006), Eukaryot. Cell, 5, 954-963.
[Ko 2009] Ko, Y.; Dong, Y.; Hsieh, Y.; Kuo, J. Morphology, associated protein analysis, and identification of 58-kDa starch synthase in mungbean (Vigna radiata L cv. KPS1) starch granule preparations (2009), J. Agric. Food Chem., 57, 4426-4432.
[Grimaud 2008] Grimaud, F.; Rogniaux, H.; James, M.G.; Myers, A.M.; Planchot, V. Proteome and phosphoproteome analysis of starch granule-associated proteins from normal maize and mutants affected in starch biosynthesis (2008), J. Exp. Bot., 59, 3395-3406.
[Sattler 2009] Sattler, S.; Singh, J.; Haas, E.; Guo, L.; Sarath, G.; Pedersen, J. Two distinct waxy alleles impact the granule-bound starch synthase in sorghum (2009), Mol. Breed., 24, 349-359.
[Muth 2008] Muth, J.; Hartje, S.; Twyman, R.M.; Hofferbert, H.R.; Tacke, E.; Pruefer, D. Precision breeding for novel starch variants in potato (2008), Plant Biotechnol. J., 6, 576-584.
[Caballero 2008] Caballero, L.; Bancel, E.; Debiton, C.; Branlard, G. Granule-bound starch synthase (GBSS) diversity of ancient wheat and related species (2008), Plant Breed., 127, 548-553.
[Butardo 2012] Butardo, V.M.; Daygon, V.D.; Colgrave, M.L.; Campbell, P.M.; Resurreccion, A.; Cuevas, R.P.; Jobling, S.A.; Tetlow, I.; Rahman, S.; Morell, M.; Fitzgerald, M. Biomolecular analyses of starch and starch granule proteins in the high-amylose rice mutant Goami 2 (2012), J. Agric. Food Chem., 60, 11576-11585.
[Li 2010] Li, C.Y.; Li, W.H.; Li, C.; Gaudet, D.A.; Laroche, A.; Cao, L.P.; Lu, Z.X. Starch synthesis and programmed cell death during endosperm development in triticale (x Triticosecale Wittmack) (2010), J. Integr. Plant Biol., 52, 602-615.
[Cheng 2012] Cheng, J.; Khan, M.A.; Qiu, W.M.; Li, J.; Zhou, H.; Zhang, Q.; Guo, W.; Zhu, T.; Peng, J.; Sun, F.; Li, S.; Korban, S.S.; Han, Y. Diversification of genes encoding granule-bound starch synthase in monocots and dicots is marked by multiple genome-wide duplication events (2012), PLoS ONE, 7, e30088.
[Suzuki 2015] Suzuki, Y.; Arae, T.; Green, P.J.; Yamaguchi, J.; Chiba, Y. AtCCR4a and AtCCR4b are involved in determining the poly(A) length of granule-bound starch synthase 1 transcript and modulating sucrose and starch metabolism in Arabidopsis thaliana (2015), Plant Cell Physiol., 56, 863-874.
[Bischof 2013] Bischof, S.; Umhang, M.; Eicke, S.; Streb, S.; Qi, W.; Zeeman, S.C. Cecropia peltata accumulates starch or soluble glycogen by differentially regulating starch biosynthetic genes (2013), Plant Cell, 25, 1400-1415.
[Brown 2015] Brown, D.; Cepeda-Cornejo, V.; Maughan, P.; Jellen, E. Characterization of the granule-bound starch synthase I gene in Chenopodium (2015), Plant Genome, 8, 1-12.
[Liu 2013] Liu, D.R.; Huang, W.X.; Cai, X.L. Oligomerization of rice granule-bound starch synthase 1 modulates its activity regulation (2013), Plant Sci., 210, 141-150.
[Shim 2022] Shim, K.C.; Adeva, C.; Kang, J.W.; Luong, N.H.; Lee, H.S.; Cho, J.H.; Kim, H.; Tai, T.H.; Ahn, S.N. Interaction of starch branching enzyme 3 and granule-bound starch synthase 1 alleles increases amylose content and alters physico-chemical properties in japonica rice (Oryza sativa L.) (2022), Front. Plant Sci., 13, 968795.
[Nakano 2023] Nakano, T.; Crofts, N.; Miura, S.; Oitome, N.F.; Hosaka, Y.; Ishikawa, K.; Fujita, N. Three starch synthase IIa (SSIIa) alleles reveal the effect of SSIIa on the thermal and rheological properties, viscoelasticity, and eating quality of glutinous rice (2023), Int. J. Mol. Sci., 24, 3726.